Reaction catalysed:
- Exhibits low specificity toward esters of amino acids with small hydrophobic or aromatic residues at the P1 position

Swiss-Prot proteins (1 in 1 organisms):
- Thermus aquaticus: pstI (P08594)

This is EC 3.4.21.111, aqualysin 1.
Other names: caldolysin
Class: Hydrolases (EC 3.-.-.-) > Acting on peptide bonds (peptidases) (EC 3.4.-.-) > Serine endopeptidases (EC 3.4.21.-)
Comments:
- This enzyme from the extreme thermophile, Thermus aquaticus, is an alkaline serine peptidase.
- It has three subsites, S1, S2, and S3, in the substrate binding site.
- The preferred amino acids at the S1 site are Ala and Phe, at the S2 site are Ala and norleucine and at the S3 site are Phe and Ile.
- These specificities are similar to those of EC 3.4.21.62 and EC 3.4.21.64.
- The enzyme displays broad specificity for cleavage of insulin B-chain and hydrolyzes elastin substrates such as succinyl-(Ala)n-p-nitroanilide (n = 1,2,3) and some peptide esters.
- Belongs to peptidase family S8A.
